Target: DPP4
Organism: Homo sapiens
Identifier: P27487
Protein name: Dipeptidyl peptidase 4

Regulation collected from pathway and interaction resources:
ADA (Adenosine deaminase) acts on DPP4 [CellTalkDB, DIP, HINT, HPRD, LRdb; PMID 15213224, 8568233, 11772392, 15695814, 21738897]
CCL11 (Eotaxin) acts on DPP4 [CellPhoneDB, CellTalkDB, HINT, HPRD, IntAct, SPIKE; PMID 9660793, 17156337, 11390394, 18275857, 21314817]
CCL22 (C-C motif chemokine 22) acts on DPP4 [CellPhoneDB, CellTalkDB, HINT, HPRD, InnateDB; PMID 24218476, 21314817, 11390394, 9933589]
CXCL10 (C-X-C motif chemokine 10) acts on DPP4 [CellPhoneDB, CellTalkDB, HINT, HPRD, IntAct, SPIKE; PMID 24218476, 21314817, 11390394, 18275857]
CXCL11 (C-X-C motif chemokine 11) acts on DPP4 [CellPhoneDB, CellTalkDB, HINT, HPRD, IntAct, SPIKE; PMID 24218476, 11390394, 18275857, 21314817]
CXCL9 (C-X-C motif chemokine 9) acts on DPP4 [CellPhoneDB, CellTalkDB, HINT, HPRD, IntAct, SPIKE; PMID 24218476, 21314817, 11390394, 18275857]
CCL5 (C-C motif chemokine 5) acts on DPP4 [Cellinker, HINT, HPRD; PMID 21314817, 11390394, 9516414]
CXCL12 (Stromal cell-derived factor 1) acts on DPP4 [CellPhoneDB, CellTalkDB, HPRD, SPIKE; PMID 30759373, 11390394, 18275857]
CXCL2 (C-X-C motif chemokine 2) acts on DPP4 [CellPhoneDB, CellTalkDB, HINT, IntAct, SPIKE; PMID 24218476, 21314817, 18275857]
GCG (Pro-glucagon) inhibits DPP4 [CellTalkDB, Cellinker, Wang; PMID 16517403, 15655705, 21314817]
CXCR4 (C-X-C chemokine receptor type 4) acts on DPP4 [Cellinker, HPRD; PMID 26671446, 11278278]
HNF1B (Hepatocyte nuclear factor 1-beta) inhibits DPP4 [SPIKE, Wang; PMID 16781669, 9931303]
NPPB (Natriuretic peptides B) acts on DPP4 [CellTalkDB, Cellinker; PMID 16254193, 21314817]
NPY (Pro-neuropeptide Y) acts on DPP4 [CellTalkDB, Cellinker; PMID 30759373, 21314817]
PTPRC (Receptor-type tyrosine-protein phosphatase C) acts on DPP4 [Cellinker, DIP, HPRD; PMID 26671446, 1680916]
PYY (Peptide YY) acts on DPP4 [CellTalkDB, Cellinker; PMID 30759373, 21314817]
VIP (VIP peptides) acts on DPP4 [CellTalkDB, Cellinker; PMID 26919392, 21314817]
ADCYAP1 (Pituitary adenylate cyclase-activating polypeptide) acts on DPP4 [CellTalkDB, Cellinker; PMID 21314817]
CARD11 (Caspase recruitment domain-containing protein 11) acts on DPP4 [Cellinker; PMID 26671446]
CAV1 (Caveolin-1) inhibits DPP4 [Cellinker, Wang; PMID 26671446]
FAP (Prolyl endopeptidase FAP) activates DPP4 [HPRD, Wang; PMID 7911242]
FN1 (Fibronectin) acts on DPP4 [CellTalkDB; PMID 12716896]
GHRH (Somatoliberin) acts on DPP4 [Cellinker; PMID 21314817]
GIP (Gastric inhibitory polypeptide) acts on DPP4 [CellTalkDB, Cellinker, EMBRACE, Fantom5, Ramilowski2015, connectomeDB2020, iTALK, talklr; PMID 15655705]
GPC3 (Glypican-3) inhibits DPP4 [SIGNOR; PMID 17549790]
IGF2R (Cation-independent mannose-6-phosphate receptor) acts on DPP4 [Cellinker; PMID 26671446]
PAM (Peptidyl-glycine alpha-amidating monooxygenase) acts on DPP4 [Cellinker; PMID 21314817]
TAC1 (Protachykinin-1) acts on DPP4 [Cellinker; PMID 21314817]
Signalling regulators without a cited paper, each activates DPP4: IL1A [Wang]
Signalling regulators without a cited paper, each inhibits DPP4: IL2 [Wang]
HNF1A (Hepatocyte nuclear factor 1-alpha) induces transcription of DPP4 [ExTRI, NTNU.Curated; PMID 10733933, 16781669, 9931303]
CDX2 (Homeobox protein CDX-2) induces transcription of DPP4 [ExTRI, GEREDB, NTNU.Curated; PMID 16480684, 21284881]
AR (Androgen receptor) regulates transcription of DPP4 [HTRIdb; PMID 20610535]
FOXP3 (Forkhead box protein P3) regulates transcription of DPP4 [HTRIdb; PMID 20554955]
MYC (Myc proto-oncogene protein) represses transcription of DPP4 [ExTRI, NTNU.Curated; PMID 21284881]
Small molecules without a cited paper, each acts on DPP4: 86267612 [CancerDrugsDB]
Binding partners, no direction known: CCL3L1 [HINT, HPRD; PMID 10961862, 11390394]; DPP4 [HINT, HPRD, IntAct; PMID 11696365, 12483204, 12646248, 12832764, 12906826, 14718659, 15006388, 15175333, 15213224, 15255191, 15634008, 15695814, 16236500, 16376544, 16759095, 16759103, 16919457, 17034148, 17055272, 17239592, 17276063, 17331715, 17350841, 17367123, 17418568, 17433672, 17441705, 17544668, 17822893, 17827003, 17851076, 18052023, 18227430, 18331795, 18346892, 18524582, 18996694, 19275964, 19539471, 20031405, 20031408, 20684603, 21186796, 21218817, 21764322, 21996520, 22001206, 22177783, 22824762, 22959556, 23025999, 23501107, 23671024, 23964740, 24439847, 24660890, 25211075, 26147347, 27106708, 27190600, 27328054, 27670099, 29061303, 30815539]

Intercellular roles and location: adhesion, cell adhesion, cell surface, extracellular, intracellular, ligand, plasma membrane, receptor, secreted, transmembrane